Pathway figure: Schematic depiction of main conclusions
Paper: Cell death induced by the ER stressor thapsigargin involves death receptor 5, a non-autophagic function of MAP1LC3B, and distinct contributions from unfolded protein response components. Paula Lindner, et al. Cell Commun Signal. 2020;18:12. PMC6986015, F9
Candidate Homo sapiens genes, from OCR of the figure and alias matching: ATF4, CASP8, CASP3
Candidate Mus musculus genes, from OCR of the figure and alias matching: Atf4, Casp8, Casp3

Caption: Schematic depiction of main conclusions. Thapsigargin (Tg) binds to and blocks SERCA (the ER Ca2+ pump), thus causing ER Ca2+ depletion and ER stress. ER stress upregulates LC3B and DR5 protein levels in a manner that requires individual contributions from ATF4 and CHOP. Tg-induced activation of caspase-8 (casp8), caspase-3 (casp3), and apoptosis is strongly dependent on DR5, and partially dependent on LC3B. PERK is required for Tg-induced caspase activation and apoptosis, but not for upregulation of LC3B- and DR5 protein levels. Thus, PERK delivers an essential pro-death signal via a different pathway. The IRE1-XBP1 axis is partially required for Tg-induced upregulation of DR5, but not LC3B. Moreover, IRE1-XBP1 is required for the second-phase activation of JNK by Tg, which contributes to caspase activation and apoptosis in a cell type-dependent manner with JNK being required for Tg-induced cell death in LNCaP but not HCT116 cells
